CellML model, repository biosimulations/biosimulations-physiome: Updated Faber and Rudy 2000 model with a corrected description of T-type calcium current

Publication: PMID 25360118, PMID 10777735

In this version of the Faber and Rudy 2000 model of a mammalian ventricular cardiomyocyte, the ICaT is reformulated to describe the biophysical characteristics that are more commonly ascribed to this current. The CellML equations are validated using OpenCell and all units are consistent. The model can be run in both OpenCell (version 0.8) and OpenCOR (version 0.4) environments.
The original formulation of ICaT did not describe the current correctly so we replaced it with a new formulation. All the other model components, and the abstract below, remain the same as the original Faber and Rudy 2000 model.
ABSTRACT: Sodium overload of cardiac cells can accompany various pathologies and induce fatal cardiac arrhythmias. We investigate effects of elevated intracellular sodium on the cardiac action potential (AP) and on intracellular calcium using the Luo-Rudy model of a mammalian ventricular myocyte. The results are: 1) During rapid pacing, AP duration (APD) shortens in two phases, a rapid phase without Na(+) accumulation and a slower phase that depends on [Na(+)](i). 2) The rapid APD shortening is due to incomplete deactivation (accumulation) of I(Ks). 3) The slow phase is due to increased repolarizing currents I(NaK) and reverse-mode I(NaCa), secondary to elevated [Na(+)](i). 4) Na(+)-overload slows the rate of AP depolarization, allowing time for greater I(Ca(L)) activation; it also enhances reverse-mode I(NaCa). The resulting increased Ca(2+) influx triggers a greater [Ca(2+)](i) transient. 5) Reverse-mode I(NaCa) alone can trigger Ca(2+) release in a voltage and [Na(+)](i)-dependent manner. 6) During I(NaK) block, Na(+) and Ca(2+) accumulate and APD shortens due to enhanced reverse-mode I(NaCa); contribution of I(K(Na)) to APD shortening is negligible. By slowing AP depolarization (hence velocity) and shortening APD, Na(+)-overload acts to enhance inducibility of reentrant arrhythmias. Shortened APD with elevated [Ca(2+)](i) (secondary to Na(+)-overload) also predisposes the myocardium to arrhythmogenic delayed afterdepolarizations.
The references for the papers containing this information are cited below:
Computational modeling of inhibition of voltage-gated Ca channels: identification of different effects on uterine and cardiac action potentials. Wing-Chiu Tong, Iffath Ghouri and Michael J. Taggart, 2014, Frontiers in Physiology, 5, 399. PubMed ID: 25360118
Action potential and contractility changes in [Na(+)](i) overloaded cardiac myocytes: a simulation study, Gregory M. Faber and Yoram Rudy, 2000, Biophysical Journal, 78, 2392-2404. PubMed ID: 10777735

Component cell
  values: V = -85.2132 millivolt, R = 8314 joule per kilomole kelvin, T = 310 kelvin, F = 96485 coulomb per mole, stim_start = 100 ms, stim_end = 9e+06 ms, stim_period = 1000 ms, stim_duration = 2 ms, stim_amplitude = -25.5 microA per microF
  I_st = {stim_amplitude if time >= stim_start and time <= stim_end and time - stim_start - floor((time - stim_start) / stim_period) * stim_period <= stim_duration; otherwise 0}
  dVdt = -(i_Na + i_Ca_L + i_Ca_T + i_Kr + i_Ks + i_K_Na + i_K_ATP + i_to + i_K1 + i_Kp + i_NaCa + i_p_Ca + i_Na_b + i_Ca_b + i_NaK + i_ns_Ca + I_st)
  d(V)/dtime = dVdt
Component fast_sodium_current
  values: g_Na = 16 milliS per microF
  E_Na = R * T / F * ln(Nao / Nai)
  i_Na = g_Na * m^3 * h * j * (V - E_Na)
Component fast_sodium_current_m_gate
  values: m = 0.00149151, delta_m = 1e-05 millivolt
  E0_m = V + 47.13
  alpha_m = {0.32 * E0_m / (1 - exp((-0.1) * E0_m)) if abs(E0_m) >= delta_m; otherwise 3.2}
  beta_m = 0.08 * exp((-V) / 11)
  d(m)/dtime = alpha_m * (1 - m) - beta_m * m
Component fast_sodium_current_h_gate
  values: h = 0.985601
  alpha_h = {0.135 * exp((80 + V) / (-6.8)) if V < -40; otherwise 0}
  beta_h = {3.56 * exp(0.079 * V) + 310000 * exp(0.35 * V) if V < -40; otherwise 1 / (0.13 * (1 + exp((V + 10.66) / (-11.1))))}
  d(h)/dtime = alpha_h * (1 - h) - beta_h * h
Component fast_sodium_current_j_gate
  values: j = 0.990901
  alpha_j = {(-(127140 * exp(0.2444 * V) + 3.474e-05 * exp((-0.04391) * V))) * (V + 37.78) / (1 + exp(0.311 * (V + 79.23))) if V < -40; otherwise 0}
  beta_j = {0.1212 * exp((-0.01052) * V) / (1 + exp((-0.1378) * (V + 40.14))) if V < -40; otherwise 0.3 * exp((-2.535e-07) * V) / (1 + exp((-0.1) * (V + 32)))}
  d(j)/dtime = alpha_j * (1 - j) - beta_j * j
Component L_type_Ca_channel
  values: gamma_Nai = 0.75, gamma_Nao = 0.75, gamma_Ki = 0.75, gamma_Ko = 0.75, gamma_Cai = 1, gamma_Cao = 0.341, P_Ca = 0.00054 litre per farad millisecond, P_Na = 6.75e-07 litre per farad millisecond, P_K = 1.93e-07 litre per farad millisecond
  I_CaCa = P_Ca * 2^2 * V * F^2 / (R * T) * (gamma_Cai * Cai * exp(2 * V * F / (R * T)) - gamma_Cao * Cao) / (exp(2 * V * F / (R * T)) - 1)
  I_CaNa = P_Na * 1^2 * V * F^2 / (R * T) * (gamma_Nai * Nai * exp(1 * V * F / (R * T)) - gamma_Nao * Nao) / (exp(1 * V * F / (R * T)) - 1)
  I_CaK = P_K * 1^2 * V * F^2 / (R * T) * (gamma_Ki * Ki * exp(1 * V * F / (R * T)) - gamma_Ko * Ko) / (exp(1 * V * F / (R * T)) - 1)
  i_CaCa = d * f * f_Ca * I_CaCa
  i_CaNa = d * f * f_Ca * I_CaNa
  i_CaK = d * f * f_Ca * I_CaK
  i_Ca_L = i_CaCa + i_CaK + i_CaNa
Component L_type_Ca_channel_d_gate
  values: d = 5.82475e-06
  E0_d = V + 10
  d_infinity = 1 / (1 + exp((-E0_d) / 6.24))
  tau_d = {1 / (0.035 * 6.24 * 2) if abs(E0_d) < 1e-05; otherwise 1 * d_infinity * (1 - exp((-E0_d) / 6.24)) / (0.035 * E0_d)}
  alpha_d = d_infinity / tau_d
  beta_d = (1 - d_infinity) / tau_d
  d(d)/dtime = alpha_d * (1 - d) - beta_d * d
Component L_type_Ca_channel_f_gate
  values: f = 0.997766
  f_infinity = 1 / (1 + exp((V + 35.06) / 8.6)) + 0.6 / (1 + exp((50 - V) / 20))
  tau_f = 1 / (0.0197 * exp(-(0.0337 * (V + 10))^2) + 0.02)
  alpha_f = f_infinity / tau_f
  beta_f = (1 - f_infinity) / tau_f
  d(f)/dtime = alpha_f * (1 - f) - beta_f * f
Component L_type_Ca_channel_f_Ca_gate
  values: Km_Ca = 0.0006 millimolar
  f_Ca = 1 / (1 + Cai / Km_Ca)
Component T_type_Ca_channel
  values: g_CaT = 0.056 milliS per microF
  i_Ca_T = g_CaT * b * b * g * (V - E_Ca)
Component T_type_Ca_channel_b_gate
  values: b = 0.000873067
  b_inf = 1 / (1 + exp((-(V + 50)) / 5))
  tau_b = 5 / (1.068 * exp((V + 16.3) / 30) + 1.068 * exp((-(V + 16.3)) / 30))
  d(b)/dtime = (b_inf - b) / tau_b
Component T_type_Ca_channel_g_gate
  values: g = 0.964644
  g_inf = 1 / (1 + exp((V + 61) / 5))
  tau_g = 5 / (0.015 * exp((-(V + 71.7)) / 83.3) + 0.015 * exp((V + 71.7) / 15.4))
  d(g)/dtime = (g_inf - g) / tau_g
Component rapid_delayed_rectifier_potassium_current
  values: G_Kr = 0.02614 milliS per microF
  g_Kr = G_Kr * sqrt(Ko / 5.4)
  Rect = 1 / (1 + exp((V + 9) / 22.4))
  i_Kr = g_Kr * xr * Rect * (V - E_K)
Component rapid_delayed_rectifier_potassium_current_xr_gate
  values: xr = 0.000204664
  xr_infinity = 1 / (1 + exp((-(V + 21.5)) / 7.5))
  tau_xr = 1 / (0.00138 * (V + 14.2) / (1 - exp((-0.123) * (V + 14.2))) + 0.00061 * (V + 38.9) / (exp(0.145 * (V + 38.9)) - 1))
  d(xr)/dtime = (xr_infinity - xr) / tau_xr
Component slow_delayed_rectifier_potassium_current
  values: G_Ks = 0.433 milliS per microF, PNaK = 0.01833
  E_Ks = R * T / F * ln((Ko + PNaK * Nao) / (Ki + PNaK * Nai))
  g_Ks = G_Ks * (1 + 0.6 / (1 + (3.8e-05 / Cai)^1.4))
  i_Ks = g_Ks * xs1 * xs2 * (V - E_Ks)
Component slow_delayed_rectifier_potassium_current_xs1_gate
  values: xs1 = 0.0066108
  xs1_infinity = 1 / (1 + exp((-(V - 1.5)) / 16.7))
  tau_xs1 = 1 / (7.19e-05 * (V + 30) / (1 - exp((-0.148) * (V + 30))) + 0.000131 * (V + 30) / (exp(0.0687 * (V + 30)) - 1))
  d(xs1)/dtime = (xs1_infinity - xs1) / tau_xs1
Component slow_delayed_rectifier_potassium_current_xs2_gate
  values: xs2 = 0.0302963
  xs2_infinity = 1 / (1 + exp((-(V - 1.5)) / 16.7))
  tau_xs2 = 4 / (7.19e-05 * (V + 30) / (1 - exp((-0.148) * (V + 30))) + 0.000131 * (V + 30) / (exp(0.0687 * (V + 30)) - 1))
  d(xs2)/dtime = (xs2_infinity - xs2) / tau_xs2
Component time_independent_potassium_current
  values: G_K1 = 0.75 milliS per microF
  g_K1 = G_K1 * sqrt(Ko / 5.4)
  E_K = R * T / F * ln(Ko / Ki)
  i_K1 = g_K1 * K1_infinity * (V - E_K)
Component time_independent_potassium_current_K1_gate
  alpha_K1 = 1.02 / (1 + exp(0.2385 * (V - E_K - 59.215)))
  beta_K1 = 1 * (0.49124 * exp(0.08032 * (V - E_K + 5.476)) + exp(0.06175 * (V - E_K - 594.31))) / (1 + exp((-0.5143) * (V - E_K + 4.753)))
  K1_infinity = alpha_K1 / (alpha_K1 + beta_K1)
Component plateau_potassium_current
  values: g_Kp = 0.00552 milliS per microF
  Kp = 1 / (1 + exp((7.488 - V) / 5.98))
  i_Kp = g_Kp * Kp * (V - E_K)
Component sodium_activated_potassium_current
  values: g_K_Na = 0.12848 milliS per microF, nKNa = 2.8, kdKNa = 66 millimolar
  pona = 0.85 / (1 + (kdKNa / Nai)^nKNa)
  pov = 0.8 - 0.65 / (1 + exp((V + 125) / 15))
  i_K_Na = g_K_Na * pona * pov * (V - E_K)
Component ATP_sensitive_potassium_current
  values: i_K_ATP_on = 1, nATP = 0.24, nicholsarea = 5e-05, ATPi = 3 millimolar, hATP = 2, kATP = 0.00025 millimolar
  g_K_ATP = i_K_ATP_on * 0.000193 / nicholsarea
  pATP = 1 / (1 + (ATPi / kATP)^hATP)
  GKbaraATP = g_K_ATP * pATP * (Ko / 4)^nATP
  i_K_ATP = GKbaraATP * (V - E_K)
Component transient_outward_current
  g_to = 0 * 0.5
  rvdv = exp(V / 100)
  i_to = g_to * zdv^3 * ydv * rvdv * (V - E_K)
Component transient_outward_current_zdv_gate
  values: zdv = 0.0144611
  alpha_zdv = 10 * exp((V - 40) / 25) / (1 + exp((V - 40) / 25))
  beta_zdv = 10 * exp((-(V + 90)) / 25) / (1 + exp((-(V + 90)) / 25))
  tau_zdv = 1 / (alpha_zdv + beta_zdv)
  zdv_ss = alpha_zdv / (alpha_zdv + beta_zdv)
  d(zdv)/dtime = (zdv_ss - zdv) / tau_zdv
Component transient_outward_current_ydv_gate
  values: ydv = 0.999945
  alpha_ydv = 0.015 / (1 + exp((V + 60) / 5))
  beta_ydv = 0.1 * exp((V + 25) / 5) / (1 + exp((V + 25) / 5))
  tau_ydv = 1 / (alpha_ydv + beta_ydv)
  ydv_ss = alpha_ydv / (alpha_ydv + beta_ydv)
  d(ydv)/dtime = (ydv_ss - ydv) / tau_ydv
Component sarcolemmal_calcium_pump
  values: K_mpCa = 0.0005 millimolar, I_pCa = 1.15 microA per microF
  i_p_Ca = I_pCa * Cai / (K_mpCa + Cai)
Component sodium_background_current
  values: g_Nab = 0.004 milliS per microF
  i_Na_b = g_Nab * (V - E_Na)
Component calcium_background_current
  values: g_Cab = 0.003016 milliS per microF
  E_Ca = R * T / (2 * F) * ln(Cao / Cai)
  i_Ca_b = g_Cab * (V - E_Ca)
Component sodium_potassium_pump
  values: I_NaK = 2.25 microA per microF, K_mNai = 10 millimolar, K_mKo = 1.5 millimolar
  sigma = 1 / 7 * (exp(Nao / 67.3) - 1)
  f_NaK = 1 / (1 + 0.1245 * exp((-0.1) * V * F / (R * T)) + 0.0365 * sigma * exp((-V) * F / (R * T)))
  i_NaK = I_NaK * f_NaK * 1 / (1 + (K_mNai / Nai)^2) * Ko / (Ko + K_mKo)
Component non_specific_calcium_activated_current
  values: K_m_ns_Ca = 0.0012 millimolar
  P_ns_Ca = 1.75e-07
  I_ns_Na = P_ns_Ca * 1^2 * V * F^2 / (R * T) * (gamma_Nai * Nai * exp(1 * V * F / (R * T)) - gamma_Nao * Nao) / (exp(1 * V * F / (R * T)) - 1)
  I_ns_K = P_ns_Ca * 1^2 * V * F^2 / (R * T) * (gamma_Ki * Ki * exp(1 * V * F / (R * T)) - gamma_Ko * Ko) / (exp(1 * V * F / (R * T)) - 1)
  i_ns_Na = I_ns_Na * 1 / (1 + (K_m_ns_Ca / Cai)^3)
  i_ns_K = I_ns_K * 1 / (1 + (K_m_ns_Ca / Cai)^3)
  i_ns_Ca = i_ns_Na + i_ns_K
Component Na_Ca_exchanger
  values: c1 = 0.00025 microA per microF, c2 = 0.0001, gamma = 0.15
  i_NaCa = c1 * exp((gamma - 1) * V * F / (R * T)) * (exp(V * F / (R * T)) * Nai^3 * Cao - Nao^3 * Cai) / (1 + c2 * exp((gamma - 1) * V * F / (R * T)) * (exp(V * F / (R * T)) * Nai^3 * Cao + Nao^3 * Cai))
Component calcium_dynamics
  values: G_rel_max = 60 per ms, G_rel_overload = 4 per ms, tau_tr = 180 ms, K_mrel = 0.0008 millimolar, delta_Ca_ith = 0.00018 millimolar, CSQN_max = 10 millimolar, K_mCSQN = 0.8 millimolar, K_mup = 0.00092 millimolar, I_up = 0.00875 millimolar per ms, Ca_NSR_max = 15 millimolar, Cai = 0.000115992 millimolar, Cao = 1.8 millimolar, Ca_JSR = 1.10787 millimolar, Ca_NSR = 1.74648 millimolar, K_mTn = 0.0005 millimolar, K_mCMDN = 0.00238 millimolar, Tn_max = 0.07 millimolar, CMDN_max = 0.05 millimolar, APtrack = 1.05742e-195, APtrack2 = 5.84534e-195, APtrack3 = 0.000129514, Cainfluxtrack = 2.82368e-196 millimolar, OVRLDtrack = 0, OVRLDtrack2 = 0, OVRLDtrack3 = 0, CSQNthresh = 0.7, Logicthresh = 0.98
  d(APtrack)/dtime = {100 * (1 - APtrack) - 0.5 * APtrack if dVdt > 150; otherwise (-0.5) * APtrack}
  d(APtrack2)/dtime = {100 * (1 - APtrack2) - 0.5 * APtrack2 if APtrack < 0.2 and APtrack > 0.18; otherwise (-0.5) * APtrack2}
  d(APtrack3)/dtime = {100 * (1 - APtrack3) - 0.5 * APtrack3 if APtrack < 0.2 and APtrack > 0.18; otherwise (-0.01) * APtrack3}
  d(Cainfluxtrack)/dtime = {(-1) * A_cap * (i_CaCa + i_Ca_T - 2 * i_NaCa + i_p_Ca + i_Ca_b) / (2 * V_myo * F) if APtrack > 0.2; 0 if APtrack2 > 0.01 and APtrack <= 0.2; otherwise (-0.5) * Cainfluxtrack}
  d(OVRLDtrack)/dtime = {50 * (1 - OVRLDtrack) if 1 / (1 + K_mCSQN / Ca_JSR) > CSQNthresh and OVRLDtrack3 < 0.37 and APtrack3 < 0.37; otherwise (-0.5) * OVRLDtrack}
  d(OVRLDtrack2)/dtime = {50 * (1 - OVRLDtrack2) if OVRLDtrack > Logicthresh and OVRLDtrack2 < Logicthresh; otherwise (-0.5) * OVRLDtrack2}
  d(OVRLDtrack3)/dtime = {50 * (1 - OVRLDtrack3) if OVRLDtrack > Logicthresh and OVRLDtrack3 < Logicthresh; otherwise (-0.01) * OVRLDtrack3}
  G_rel_Viswanathan = {G_rel_max * (Cainfluxtrack - delta_Ca_ith) / (K_mrel + Cainfluxtrack - delta_Ca_ith) * (1 - APtrack2) * APtrack2 if Cainfluxtrack > delta_Ca_ith; G_rel_overload * (1 - OVRLDtrack2) * OVRLDtrack2 if Cainfluxtrack <= delta_Ca_ith and OVRLDtrack2 > 0; otherwise 0}
  RyRopen = 1 / (1 + exp(2) * APtrack2)
  RyRclose = 1 - RyRopen
  G_rel = RyRopen * RyRclose * 150 / (1 + exp((i_CaCa + i_Ca_T - 2 * i_NaCa + i_p_Ca + i_Ca_b + 5) / 0.9))
  i_rel = G_rel * (Ca_JSR - Cai)
  i_up = I_up * Cai / (Cai + K_mup)
  K_leak = I_up / Ca_NSR_max
  i_leak = K_leak * Ca_NSR
  i_tr = (Ca_NSR - Ca_JSR) / tau_tr
  d(Ca_JSR)/dtime = 1 / (1 + CSQN_max * K_mCSQN / (K_mCSQN + Ca_JSR)^2) * (i_tr - i_rel)
  d(Ca_NSR)/dtime = (-i_tr) * V_JSR / V_NSR - i_leak + i_up
  d(Cai)/dtime = 1 / (1 + CMDN_max * K_mCMDN / (K_mCMDN + Cai)^2 + Tn_max * K_mTn / (K_mTn + Cai)^2) * ((-1) * A_cap * (i_CaCa + i_Ca_T - 2 * i_NaCa + i_p_Ca + i_Ca_b) / (2 * V_myo * F) + i_rel * V_JSR / V_myo + (i_leak - i_up) * V_NSR / V_myo)
Component ionic_concentrations
  values: Nai = 13.2866 millimolar, Nao = 140 millimolar, Ki = 141.14 millimolar, Ko = 5.4 millimolar
  d(Nai)/dtime = (-1) * (i_Na + i_CaNa + i_Na_b + i_ns_Na + i_NaCa * 3 + i_NaK * 3) * A_cap / (V_myo * F)
  d(Ki)/dtime = (-1) * (I_st + i_CaK + i_Kr + i_Ks + i_K1 + i_Kp + i_K_Na + i_K_ATP + i_to + i_ns_K + (-i_NaK) * 2) * A_cap / (V_myo * F)
Component geometry
  values: preplength = 0.1 mm, radius = 0.011 mm, A_cap = 0.0001534 cm2
  volume = pi * preplength * radius^2
  V_myo = 0.68 * volume
  V_JSR = 0.0048 * volume
  V_NSR = 0.0552 * volume